Pathway: IMP biosynthesis via de novo pathway
Organism: Brucella melitensis biotype 2 (strain ATCC 23457)

Class: Purine metabolism

Sub-pathway: 5-amino-1-(5-phospho-D-ribosyl)imidazole from N(2)-formyl-N(1)-(5-phospho-D-ribosyl)glycinamide
Step 1 of 2: Phosphoribosylformylglycinamidine synthase subunit PurL, gene purL (BMEA_A0876), UniProt C0RIH1, EC 6.3.5.3
  N(2)-formyl-N(1)-(5-phospho-beta-D-ribosyl)glycinamide + L-glutamine + ATP + H2O = 2-formamido-N(1)-(5-O-phospho-beta-D-ribosyl)acetamidine + L-glutamate + ADP + phosphate + H(+) [RHEA:17129]
  Location: Cytoplasm
  Evidence for the pathway: by sequence model
Step 2 of 2: Phosphoribosylformylglycinamidine cyclo-ligase, gene purM (BMEA_A0748), UniProt C0RI52, EC 6.3.3.1
  2-formamido-N(1)-(5-O-phospho-beta-D-ribosyl)acetamidine + ATP = 5-amino-1-(5-phospho-beta-D-ribosyl)imidazole + ADP + phosphate + H(+) [RHEA:23032]
  Location: Cytoplasm
  Evidence for the pathway: by sequence model

Sub-pathway: 5-amino-1-(5-phospho-D-ribosyl)imidazole-4-carboxamide from 5-amino-1-(5-phospho-D-ribosyl)imidazole-4-carboxylate
Step 1 of 2: Phosphoribosylaminoimidazole-succinocarboxamide synthase, gene purC (BMEA_A0881), UniProt C0RIH6, EC 6.3.2.6
  5-amino-1-(5-phospho-D-ribosyl)imidazole-4-carboxylate + L-aspartate + ATP = (2S)-2-[5-amino-1-(5-phospho-beta-D-ribosyl)imidazole-4-carboxamido]succinate + ADP + phosphate + 2 H(+) [RHEA:22628]
  Evidence for the pathway: by sequence model

Sub-pathway: 5-formamido-1-(5-phospho-D-ribosyl)imidazole-4-carboxamide from 5-amino-1-(5-phospho-D-ribosyl)imidazole-4-carboxamide (10-formyl THF route)
Step 1 of 1: Bifunctional purine biosynthesis protein PurH, gene purH (BMEA_A1866), UniProt C0RF67, EC 2.1.2.3, 3.5.4.10
  (6R)-10-formyltetrahydrofolate + 5-amino-1-(5-phospho-beta-D-ribosyl)imidazole-4-carboxamide = 5-formamido-1-(5-phospho-D-ribosyl)imidazole-4-carboxamide + (6S)-5,6,7,8-tetrahydrofolate [RHEA:22192]
  IMP + H2O = 5-formamido-1-(5-phospho-D-ribosyl)imidazole-4-carboxamide [RHEA:18445]
  Evidence for the pathway: by sequence model

Sub-pathway: IMP from 5-formamido-1-(5-phospho-D-ribosyl)imidazole-4-carboxamide
Step 1 of 1: Bifunctional purine biosynthesis protein PurH, gene purH (BMEA_A1866), UniProt C0RF67, EC 2.1.2.3, 3.5.4.10
  (6R)-10-formyltetrahydrofolate + 5-amino-1-(5-phospho-beta-D-ribosyl)imidazole-4-carboxamide = 5-formamido-1-(5-phospho-D-ribosyl)imidazole-4-carboxamide + (6S)-5,6,7,8-tetrahydrofolate [RHEA:22192]
  IMP + H2O = 5-formamido-1-(5-phospho-D-ribosyl)imidazole-4-carboxamide [RHEA:18445]
  Evidence for the pathway: by sequence model
